INPP4B, inositol polyphosphate-4-phosphatase, type II, 105kDa (Homo sapiens)

Lipid-related gene in the LIPID MAPS Proteome Database (LMP001868). Gene ID 8821. UniProt O15327.

Synonyms: -
Alternate names: type II inositol 3,4-bisphosphate 4-phosphatase; inositol polyphosphate 4-phosphatase type II; type II inositol-3,4-bisphosphate 4-phosphatase; inositol polyphosphate-4-phosphatase, type II, 105kD; inositol polyphosphate 4-phosphatase II; 4-phosphatase II
Map Location: 4q31.21
EC Number: 3.1.3.66
Summary: INPP4B encodes the inositol polyphosphate 4-phosphatase type II, one of the enzymes involved in phosphatidylinositol signaling pathways. This enzyme removes the phosphate group at position 4 of the inositol ring from inositol 3,4-bisphosphate. There is limited data to suggest that the human type II enzyme is subject to alternative splicing, as has been established for the type I enzyme. [provided by RefSeq, Jul 2008]
Catalytic Activity: 1-phosphatidyl-myo-inositol 3,4-bisphosphate + H(2)O = 1-phosphatidyl-1D-myo-inositol 3-phosphate + phosphate.
Enzyme Regulation: Strongly inhibited by inositol hexakisphosphate.
Function: Catalyzes the hydrolysis of the 4-position phosphate of phosphatidylinositol 3,4-bisphosphate, inositol 1,3,4- trisphosphate and inositol 1,4-bisphosphate.
Pathway: Signal transduction; phosphatidylinositol signaling pathway.
Similarity: Belongs to the inositol 3,4-bisphosphate 4-phosphatase family.
Similarity: Contains 1 C2 domain.
Tissue Specificity: Widely expressed with highest levels occurring in the skeletal muscle and heart.
Reactome pathways: Synthesis of IP2, IP, and Ins in the cytosol; Synthesis of PIPs at the early endosome membrane; Synthesis of PIPs at the plasma membrane
GO function: lipid binding (IEA); phosphatidylinositol-3,4-bisphosphate 4-phosphatase activity (TAS); phosphatidylinositol-4,5-bisphosphate 4-phosphatase activity (IEA); phosphatidylinositol trisphosphate phosphatase activity (IEA)
GO process: cellular calcium ion homeostasis (IEA); inositol phosphate metabolic process (TAS); negative regulation of osteoclast differentiation (IEA); phosphatidylinositol biosynthetic process (TAS); phospholipid metabolic process (TAS); regulation of bone remodeling (IEA); regulation of nucleocytoplasmic transport (IEA); regulation of protein kinase B signaling (IEA); signal transduction (TAS); small molecule metabolic process (TAS)
GO component: cytosol (TAS); Golgi apparatus (IEA)
Domains: C2 domain